MetaCyc pathway: phosphatidylinositol biosynthesis II (eukaryotes)

2 reactions in ModelSEED biochemistry, ordered through shared intermediates.

1. rxn17715 | cytidine diphosphoglyceride-inositol phosphatidyltransferase | L-Inositol + CDPDIACYLGLYCEROL <=> CMP + H+ + L-1-phosphatidyl-inositols | EC 2.7.8.11
2. rxn35671 | cytidine diphosphoglyceride-inositol phosphatidyltransferase | L-Inositol + CDP-1,2-dipalmitoylglycerol <=> CMP + H+ + dipalmitoyl-L-1-phosphatidyl-inositol | EC 2.7.8.11

Classes: Phosphatidylinositol Biosynthesis; Cyclitol Biosynthesis; Sugar Alcohol Biosynthesis; Sugar Derivative Biosynthesis; Phospholipid Biosynthesis; Fatty Acid and Lipid Biosynthesis; Secondary Metabolite Biosynthesis

Contained in: D-myo-inositol (1,4,5)-trisphosphate biosynthesis; 3-phosphoinositide biosynthesis; superpathway of inositol phosphate compounds; superpathway of phospholipid biosynthesis II (plants)